Probable phospholipid-transporting ATPase DRS2 (DRS2, YAL026C, UniProt P39524)

Organism: Saccharomyces cerevisiae S288C
EC: 7.6.2.1
Location: Golgi apparatus, trans-Golgi network membrane; Multi-pass membrane protein
General function: Involved in nucleotide binding
Specific function: This magnesium-dependent enzyme catalyzes the hydrolysis of ATP coupled with the transport of phospholipids (Potential). Seems to be involved in ribosome assembly

Metabolites:
Adenosine triphosphate; water; phosphate; ADP

Gene Ontology:
Component: cell part; membrane; membrane part; intrinsic to membrane; integral to membrane
Function: ATPase activity, coupled to transmembrane movement of ions, phosphorylative mechanism; purine nucleoside binding; hydrolase activity, acting on acid anhydrides; adenyl nucleotide binding; hydrolase activity, acting on acid anhydrides, catalyzing transmembrane movement of substances; adenyl ribonucleotide binding; ATP binding; ion binding; cation binding; metal ion binding; substrate-specific transporter activity; transporter activity; lipid transporter activity; transmembrane transporter activity; phospholipid transporter activity; phospholipid-translocating ATPase activity; hydrolase activity; substrate-specific transmembrane transporter activity; ion transmembrane transporter activity; magnesium ion binding; binding; ATPase activity, coupled to transmembrane movement of ions; catalytic activity; nucleoside binding
Process: metabolic process; purine nucleoside triphosphate biosynthetic process; purine ribonucleoside triphosphate biosynthetic process; ATP biosynthetic process; nitrogen compound metabolic process; cellular nitrogen compound metabolic process; nucleobase, nucleoside, nucleotide and nucleic acid metabolic process; establishment of localization; nucleobase, nucleoside and nucleotide metabolic process; transport; lipid transport; nucleoside phosphate metabolic process; phospholipid transport; nucleotide metabolic process; purine nucleotide metabolic process; purine nucleotide biosynthetic process

References:
PMID 8247005, PMID 7731988, PMID 12372257, PMID 14562106, PMID 15090616, PMID 15665377, PMID 16847258, PMID 18407956